EC 3.1.3.14: methylphosphothioglycerate phosphatase (BRENDA)
Reaction: S-Methyl-3-phospho-1-thio-D-glycerate + H2O = S-methyl-1-thio-D-glycerate + phosphate
Class: Hydrolases > Acting on ester bonds > Phosphoric-monoester hydrolases
Synonyms: methylthiophosphoglycerate phosphatase, phosphatase, methylthiophosphoglycerate, phosphoglyceryl methylthiol ester phosphatase, PGMTE synthetase

Black, S.; Wright, N.G. Enzymatic formation of glyceryl and phosphoglyceryl methylthiol esters (1956), J. Biol. Chem., 221, 171-180.
Organisms: Saccharomyces cerevisiae
Natural substrates and products: S-methyl 3-phospho-1-thio-D-glycerate + H2O -> ?
Substrates and products: S-methyl 3-phospho-1-thio-D-glycerate + H2O -> S-methyl 1-thio-D-glycerate + phosphate
Inhibitors (-): arsenate; hydroxylamine; phosphate
Storage: -15°C, several months, no loss of activity